palmerolide A, palmerolide B, palmerolide C, palmerolide F and 1 more biosynthetic gene cluster from Candidatus Synoicihabitans palmerolidicus (MIBiG BGC0002118)

Organism: Candidatus Synoicihabitans palmerolidicus (NCBI taxon 2818510)
Biosynthetic class: NRPS, Type I (release by macrolactonization); PKS, Trans-AT type I
Locus: JAGGDC010000009.1, positions 1-74110
Annotation: completeness complete, quality questionable.

Compounds
palmerolide A: SMILES CC(C)=CC(=O)N/C=C/C(C)=C/[C@@H](C)[C@H]1C/C(C)=C/C=C/CC[C@H](OC(N)=O)[C@@H](O)/C=C/[C@@H](O)CCC/C=C/C(=O)O1; bioactivity: cytotoxic, inhibitor; structure evidence: NMR; Mass spectrometry; Total synthesis; database ids pubchem:17756325, chembl:CHEMBL573783, chemspider:21105605, npatlas:NPA033521
palmerolide B: C33H48N2O10S, 663.2940 Da; SMILES CC(C)=CC(=O)N/C=C/C(C)=C/[C@@H](C)[C@H]1C/C(C)=C/C=C/CC[C@H](OS(=O)(=O)O)/C=C\[C@@H](O)[C@@H](OC(N)=O)CCC/C=C/C(=O)O1; bioactivity: cytotoxic, inhibitor; structure evidence: NMR; Mass spectrometry; database ids npatlas:NPA033522
palmerolide C: SMILES CC(C)=CC(=O)N/C=C/C(C)=C/[C@@H](C)[C@H]1C/C(C)=C\C=C\CCC[C@@H](OC(N)=O)[C@@H](O)[C@@H](O)/C=C/CC/C=C/C(=O)O1; bioactivity: cytotoxic, inhibitor; structure evidence: NMR; Mass spectrometry; Total synthesis; database ids pubchem:102306008, chemspider:28533889, npatlas:NPA033523
palmerolide F: SMILES C=C(C)CC(=O)N/C=C/C(C)=C/[C@@H](C)[C@H]1C/C(C)=C/C=C/CC[C@H](OC(N)=O)[C@@H](O)/C=C/[C@@H](O)CCC/C=C/C(=O)O1; bioactivity: cytotoxic, inhibitor; structure evidence: NMR; Mass spectrometry; database ids pubchem:54764673, chembl:CHEMBL1915710, chemspider:27025770, npatlas:NPA033526
palmerolide G: SMILES CC(C)=CC(=O)N/C=C/C(C)=C\[C@@H](C)[C@H]1C/C(C)=C/C=C/CC[C@H](OC(N)=O)[C@@H](O)/C=C/[C@@H](O)CCC/C=C/C(=O)O1; database ids npatlas:NPA033527

Truncated condensation domain proposed to serve as the termination domain.

Genes, in cluster order
J6386_25820 (MCC5025996.1; 139 aa, - strand): hypothetical protein
J6386_25825 (MCC5025997.1; 210 aa, - strand): hypothetical protein
J6386_25830 (MCC5025998.1; 66 aa, - strand): hypothetical protein
J6386_25835 (MCC5025999.1; 64 aa, - strand): hypothetical protein
J6386_25840 (MCC5026000.1; 578 aa, - strand): hypothetical protein. predicted role: biosynthetic, additional; domains Carbam_trans_N
J6386_25845 (MCC5026001.1; 121 aa, - strand): hypothetical protein
J6386_25850 (MCC5026002.1; 121 aa, - strand): glycosyltransferase family 25 protein
J6386_25855 (MCC5026003.1; 261 aa, - strand): enoyl-CoA hydratase/isomerase family protein. predicted role: biosynthetic, additional; domain order ECH
J6386_25860 (MCC5026004.1; 254 aa, - strand): enoyl-CoA hydratase/isomerase family protein. predicted role: biosynthetic, additional; domain order ECH
J6386_25865 (MCC5026005.1; 410 aa, - strand): hydroxymethylglutaryl-CoA synthase family protein. predicted role: biosynthetic, additional
J6386_25870 (MCC5026006.1; 424 aa, - strand): hypothetical protein. predicted role: biosynthetic, additional; domain order PKS_KS(Iterative-KS)
J6386_25875 (MCC5026007.1; 90 aa, - strand): hypothetical protein. predicted role: biosynthetic, additional; domain order PP-binding
J6386_25880 (MCC5026008.1; 469 aa, - strand): PfaD family polyunsaturated fatty acid/polyketide biosynthesis protein. predicted role: biosynthetic, additional
J6386_25885 (MCC5026009.1; 228 aa, - strand): 4'-phosphopantetheinyl transferase superfamily protein. predicted role: biosynthetic, additional
J6386_25890 (MCC5026010.1; 89 aa, + strand): hypothetical protein
J6386_25895 (MCC5026011.1; 76 aa, + strand): ABC transporter substrate-binding protein
J6386_25900 (MCC5026012.1; 180 aa, + strand): ABC transporter substrate-binding protein
J6386_25905 (MCC5026013.1; 280 aa, + strand): prohibitin family protein
J6386_25910 (MCC5026014.1; 97 aa, + strand): hypothetical protein
J6386_25915 (MCC5026015.1; 165 aa, + strand): hypothetical protein
J6386_25920 (MCC5026016.1; 206 aa, + strand): ATP-binding cassette domain-containing protein. predicted role: transport
J6386_25925 (MCC5026017.1; 83 aa, + strand): hypothetical protein
J6386_25930 (MCC5026018.1; 185 aa, + strand): hypothetical protein
J6386_25935 (MCC5026019.1; 280 aa, - strand): FAD-binding protein
J6386_25940 (MCC5026020.1; 202 aa, - strand): hypothetical protein
J6386_25945 (MCC5026021.1; 138 aa, - strand): NAD-dependent epimerase/dehydratase family protein. predicted role: biosynthetic, additional; domains RmlD_sub_bind, Polysacc_synt_2
J6386_25950 (MCC5026022.1; 319 aa, - strand): acyltransferase domain-containing protein. predicted role: biosynthetic; domain order PKS_AT
fabD (J6386_25955, MCC5026023.1; 271 aa, - strand): ACP S-malonyltransferase. predicted role: biosynthetic; domain order PKS_AT; EC 2.3.1.39
J6386_25960 (MCC5026024.1; 6212 aa, - strand): SDR family NAD(P)-dependent oxidoreductase. predicted role: biosynthetic; domain order PKS_PP - PKS_KS(Trans-AT-KS) - Trans-AT_docking - PKS_DH2 - PKS_KR - PKS_PP - PKS_KS(Trans-AT-KS) - Trans-AT_docking - PKS_KR - PKS_PP - PKS_KS(Trans-AT-KS) - Trans-AT_docking - PKS_DH2 - PKS_KR - PP-binding - PKS_KS(Trans-AT-KS) - Trans-AT_docking - PKS_DH2 - PKS_KR - PKS_PP
J6386_25965 (MCC5026025.1; 7310 aa, - strand): SDR family NAD(P)-dependent oxidoreductase. predicted role: biosynthetic; domain order PKS_KR - cMT - PKS_PP - PKS_KS(Trans-AT-KS) - PKS_DHt - PKS_KR - ACP - PKS_KS(Trans-AT-KS) - Trans-AT_docking - ECH - ACP_beta - PKS_KS(Trans-AT-KS) - PKS_DH - PKS_KR - PKS_PP - PKS_KS(Trans-AT-KS) - Trans-AT_docking - PKS_DH2 - PKS_KR - PP-binding - PKS_KS(Trans-AT-KS) - Trans-AT_docking - PKS_KR
J6386_25970 (MCC5026026.1; 2654 aa, - strand): polyketide synthase dehydratase domain-containing protein. predicted role: biosynthetic; domain order PKS_PP - PKS_KS(Trans-AT-KS) - PKS_DH2 - cMT - PKS_PP - PKS_KS(Trans-AT-KS) - PKS_DH2
J6386_25975 (MCC5026027.1; 1819 aa, - strand): amino acid adenylation domain-containing protein. predicted role: biosynthetic; domain order ACP_beta - ACP_beta - ACP - PKS_KS(Trans-AT-KS) - Trans-AT_docking - ACP - Condensation_Starter - AMP-binding

Assembly line
Module Unk01 on J6386_25975 (NRPS type1): adenylation selecting glycine [Structure-based inference [PMID 35004620]]

References: doi:10.1016/j.bmc.2011.06.004, doi:10.1128/mSphere.00759-21, doi:10.3389/fchem.2021.802574, PMID 32498449, PMID 23033173, PMID 18950228, PMID 17458968, PMID 16637618, PMID 35004620